EARS2 (Homo sapiens): relations recorded in Recon X
Pathway Commons derived these pairs by rule from the database's reactions. Any PMIDs belong to those reactions, and may not test the pair.

EARS2 catalyses a step that follows the step catalysed by ABAT [PMID 2925663, 7721088, 7851425, 8155713, 8269919, 8786138 and 4 more].
EARS2 catalyses a step that precedes the step catalysed by ABAT [PMID 2925663, 7721088, 8155713, 8269919, 8786138, 9417993 and 1 more].
EARS2 controls consumption of 4-Aminobutanoate [PMID 2925663, 8155713, 8269919, 8786138, 9417993]; 4-ammoniobutanal [PMID 2925663, 8155713, 8269919, 8786138, 9417993].
EARS2 controls production of 4-Aminobutanoate [PMID 2925663, 8155713, 8269919, 8786138, 9417993]; 4-ammoniobutanal [PMID 2925663, 8155713, 8269919, 8786138, 9417993].